Enriched canonical pathways of miRNA target genes
Distinct MicroRNA Expression Profile and Targeted Biological Pathways in Functional Myeloid-derived Suppressor Cells Induced by Δ9-Tetrahydrocannabinol in Vivo. Venkatesh L. Hegde, et al. J Biol Chem. 2013 Dec 27;288(52):36810-36826. PMC3873541, F7

Enriched canonical pathways of miRNA target genes. A, IGF1 signaling pathway. The pathway map of Kyoto Encyclopedia of Genes and Genomes-derived IGF-1 signaling pathway drawn using IPA, which was the top significantly enriched canonical pathway for differentially expressed miRNA targets in THC-MDSC versus BM MDSC precursors (supplemental Table S2). B, miRNA targets were analyzed for their association with pathways involved in myeloid development, differentiation, and function using IPA. Differentially expressed miRNA in THC-MDSC are highlighted in red for overexpressed and in green for underexpressed. The direct targets of differentially expressed miRNA in the pathway are indicated in bold letters and denoted with gray ovals.

Possible Homo sapiens genes, matched automatically to the figure's text: IGF1R, IGF1, GRB2, SHC1, IRS1, IRS2, GRB10, JAK1, PTPN11, PTK2, PXN, NEDD4, RASA1, RAF1, CASP9, MAP2, MAP2K1, STAT3, BAD, MAPK8, SRF, JUN, FOS, ELK1, SOCS3, FLT3, ARG1, NOS2, MNDA, MEF2C, RUNX1, E2F1, RARA
